Caption: Genes and biosynthetic pathway of the E. coli core lipopolysaccharide (LPS) required for replication of phages LL5 and LL12. Proteins in the pathway are denoted in bold and label each step in biosynthesis. The ability of phages LL5 and LL12 to form plaques on mutants deficient at each step of the pathway are denoted by a green checkmark (forms plaques) or red “X” (does not form plaques) as denoted above each protein name. Panel A: The nucleotide sugar precursor ADP L-glycero-β-D-manno-heptose is used as a substrate for the transfer of heptose (green in panel B) to the E. coli core LPS. ADP L-glycero-β-D-manno-heptose is synthesized from sedoheptulose-7-P via a pathway comprised of gmhA, waaE and waaD. Both gmhA and waaE are required for growth of phages LL5 and LL12. Panel B: LPS is composed of four distinct domains: Lipid A, inner core, outer core and O-antigen. The enzymes responsible for the addition of sugar residues and phosphoryl constituents relevant to this study are denoted. WaaC, WaaF, WaaQ, WaaG, WaaI and WaaB add hexo or hepto sugar residues to LPS, and WaaP and WaaY add phosphoryl substituents to heptose residues I and II, respectively. WaaC, WaaP and WaaF are required for plaque formation by phage LL5. WaaC, WaaF and WaaG are required by LL12, and absence of WaaP (checkmark and “X”) results in a ~50-fold reduction in plating efficiency for phage LL12. Panel A is adapted from and panel B from.
Paper: Genome-wide screens reveal Escherichia coli genes required for growth of T1-like phage LL5 and V5-like phage LL12. Denish Piya, et al. Sci Rep. 2020;10:8058. PMC7229145, F2
Pathway figure: Genes and biosynthetic pathway of the E
